L-lysine biosynthesis via DAP pathway in Dechloromonas aromatica (strain RCB)

Class: Amino-acid biosynthesis

Sub-pathway: (S)-tetrahydrodipicolinate from L-aspartate
Step 3 of 4: 4-hydroxy-tetrahydrodipicolinate synthase, gene dapA (Daro_0846), UniProt Q47HS9, EC 4.3.3.7
  L-aspartate 4-semialdehyde + pyruvate = (2S,4S)-4-hydroxy-2,3,4,5-tetrahydrodipicolinate + H2O + H(+) [RHEA:34171]
  Location: Cytoplasm
  Function: Catalyzes the condensation of (S)-aspartate-beta-semialdehyde [(S)-ASA] and pyruvate to 4-hydroxy-tetrahydrodipicolinate (HTPA).
  Evidence for the pathway: by sequence model
Step 4 of 4: 4-hydroxy-tetrahydrodipicolinate reductase, gene dapB (Daro_0936), UniProt Q47HI9, EC 1.17.1.8
  (S)-2,3,4,5-tetrahydrodipicolinate + NAD(+) + H2O = (2S,4S)-4-hydroxy-2,3,4,5-tetrahydrodipicolinate + NADH + H(+) [RHEA:35323]
  (S)-2,3,4,5-tetrahydrodipicolinate + NADP(+) + H2O = (2S,4S)-4-hydroxy-2,3,4,5-tetrahydrodipicolinate + NADPH + H(+) [RHEA:35331]
  Location: Cytoplasm
  Evidence for the pathway: by sequence model

Sub-pathway: LL-2,6-diaminopimelate from (S)-tetrahydrodipicolinate (succinylase route)
Step 1 of 3: 2,3,4,5-tetrahydropyridine-2,6-dicarboxylate N-succinyltransferase, gene dapD (Daro_1726), UniProt Q47FA8, EC 2.3.1.117
  (S)-2,3,4,5-tetrahydrodipicolinate + succinyl-CoA + H2O = (S)-2-succinylamino-6-oxoheptanedioate + CoA [RHEA:17325]
  Location: Cytoplasm
  Evidence for the pathway: by sequence model
Step 3 of 3: Succinyl-diaminopimelate desuccinylase, gene dapE (Daro_1724), UniProt Q47FB0, EC 3.5.1.18
  N-succinyl-(2S,6S)-2,6-diaminopimelate + H2O = (2S,6S)-2,6-diaminopimelate + succinate [RHEA:22608]
  Cofactors: Zn(2+), Co(2+)
  Evidence for the pathway: by sequence model

Sub-pathway: DL-2,6-diaminopimelate from LL-2,6-diaminopimelate
Step 1 of 1: Diaminopimelate epimerase, gene dapF (Daro_0192), UniProt Q47JN0, EC 5.1.1.7
  (2S,6S)-2,6-diaminopimelate = meso-2,6-diaminopimelate [RHEA:15393]
  Location: Cytoplasm
  Evidence for the pathway: by sequence model
